MNXR116238: R547-RXN.c

Reaction: [(2R)-3,3,4-trimethyl-6-oxo-3,6-dihydro-1H-pyran-2-yl]acetyl-CoA = H(+) + Delta2,5-3,4,4-trimethylpimeloyl-CoA
Mass and charge balanced.

The same reaction in each source database:
- MetaCyc R547-RXN: [(2R)-3,3,4-trimethyl-6-oxo-3,6-dihydro-1H-pyran-2-yl]acetyl-CoA => H+ + Delta2,5-3,4,4-trimethylpimeloyl-CoA
- ModelSEED rxn20743 (R547-RXN.c): 5-hydroxy-3,4,4-trimethyl-delta2-pimelyl-CoA-delta-lactone = H+ + delta2,5-3,4,4-trimethylpimelyl-CoA
